# TERT mutation
KEGG variant 7015v2, Homo sapiens
Type: Loss of function
Gene: TERT  telomerase reverse transcriptase

Variations
- mutations; OmimVar: 187270

Networks
- Telomere length regulation (nt06510)

Diseases
- Melanoma (H00038)
- Dyskeratosis congenita (H00507)
- Aplastic anemia (H01132)
- Pulmonary fibrosis and/or bone marrow failure, telomere-related (H02569)

References
- Marrone A et al. Telomerase reverse-transcriptase homozygous mutations in autosomal recessive dyskeratosis congenita and Hoyeraal-Hreidarsson syndrome. Blood 110:4198-205 (2007) doi:10.1182/blood-2006-12-062851
- Yamaguchi H et al. Mutations in TERT, the gene for telomerase reverse transcriptase, in aplastic anemia. N Engl J Med 352:1413-24 (2005) doi:10.1056/NEJMoa042980
- Zhang A et al. Deletion of the telomerase reverse transcriptase gene and haploinsufficiency of telomere maintenance in Cri du chat syndrome. Am J Hum Genet 72:940-8 (2003) doi:10.1086/374565
